SynGO synapse annotation of Nefm
GO-CAM causal activity model. Organism: Mus musculus.
Rationale: Fig1 shows by quantitative immunoEM that NFM (neurofilament medium) is mainly present in the postsynapse with also significant labelling in the presynapse compared to background labeling in mitochondria (Fig1b). Fig1A, C and D show typical examples. Similar finding are reported using fluorescence microscopy where NFM colocalises with postsynaptic marker PSD95 (Fig1g) and presynaptic marker synaptophysin (Fig1h). FigS2E shows NFM labelling by pre-embedding methods, which is quantified against the neurofilament triple knockout (FigS2i) showing that the antibody is specific.. Experimental description: M&M: "Adult male or female mice of the C57BL/6J-rich strain, aged 3 - 12 months were used in all experiments."
Gene products: Nefm

Annotated activities:
1. activity of Nefm [PMID 25869803]
   occurs in: presynaptic intermediate filament cytoskeleton (part of striatum) [PMID 25869803]
2. activity of Nefm [PMID 25869803]
   occurs in: presynaptic intermediate filament cytoskeleton (part of neocortex) [PMID 25869803]